A KEGG ortholog group

## Reactions catalysed
2,3-Bisphospho-D-glycerate + Protein histidine <=> 3-Phospho-D-glycerate + Protein N(tau)-phospho-L-histidine (R01516)
2-Phospho-D-glycerate <=> 3-Phospho-D-glycerate (R01518)
3-Phospho-D-glyceroyl phosphate <=> 2,3-Bisphospho-D-glycerate (R01662)

## Pathways
Glycolysis / Gluconeogenesis (map00010)
Glycine, serine and threonine metabolism (map00260)
Metabolic pathways (map01100)
Biosynthesis of secondary metabolites (map01110)
Microbial metabolism in diverse environments (map01120)

## Diseases
Congenital polycythemia (H00236)
Anemia due to disorders of glycolytic enzymes (H00664)

## Functional classification
Enzymes > 5. Isomerases > 5.4  Intramolecular transferases > 5.4.2  Phosphotransferases (phosphomutases) > 5.4.2.4  bisphosphoglycerate mutase
Enzymes > 5. Isomerases > 5.4  Intramolecular transferases > 5.4.2  Phosphotransferases (phosphomutases) > 5.4.2.11  phosphoglycerate mutase (2,3-diphosphoglycerate-dependent)

Name of this ortholog: bisphosphoglycerate/phosphoglycerate mutase
KEGG ortholog K01837
Symbol: BPGM
EC: 5.4.2.4, 5.4.2.11

## Genes in model organisms
Homo sapiens (human): BPGM
Mus musculus (house mouse): Bpgm
Rattus norvegicus (rat): Bpgm
Danio rerio (zebrafish): bpgm

## Cross-references
GO: 0004082

## References
Wang Y et al. Crystal structure of human bisphosphoglycerate mutase. J Biol Chem 279:39132-8 (2004) doi:10.1074/jbc.M405982200
